Organism: Saccharomyces cerevisiae S288C

Components:
- KAR2 (Endoplasmic reticulum chaperone BiP, UniProt P16474)
- HRD3 (ERAD-associated E3 ubiquitin-protein ligase component HRD3, UniProt Q05787), 1 copy
- YOS9 (Protein OS-9 homolog, UniProt Q99220), 1 copy

PDB structures: 6VK3
EMDB maps: EMD-21224
Evidence: biological system reconstruction evidence based on inference from background scientific knowledge used in manual assertion (ECO:0005547)
References: PMID 32327568, PMID 16873065, PMID 25086047

Complex: Luminal surveillance complex
Complex Portal accession: CPX-1280
Also called: Yos9p/Kar2p/Hrd3p surveillance complex

Recognizes the protein determinant required for ER-associated degradation (ERAD) of mis-folded proteins, recruiting substrates to HRD1-associated machinery, and activating downstream events that commit substrates for degradation. The complex recognizes misfolded glycoproteins independent of their glycosylation status and brings them to the downstream ubiquitination/extraction machinery, however the commitment step to destruction requires the lectin YOS9, which recognizes the glycan species found on terminally misfolded proteins.

Properties: HRD3 and YOS9 form a luminal binding site that recognizes misfolded, glycosylated proteins. YOS9's MRH domain (IPR044865)is required for ERAD_L activity and binds the terminal alpha-1,6-mannose, while HRD3 engages an extended polypeptide. This dual recognition ensures only terminally misfolded proteins are targeted to ERAD-L, not folding intermediates. Chaperones like KAR2 may assist substrate recruitment, given HRD3’s limited accessibility and YOS9’s low glycan affinity.

Gene Ontology: endoplasmic reticulum membrane (GO:0005789); ERAD pathway (GO:0036503); luminal surveillance complex (GO:0034099); unfolded protein binding (GO:0051082); detection of unfolded protein (GO:0002235)